hexadecyl-N-methylpiperidinium
organism not stated, Comparative Toxicogenomics Database, MeSH C098514

Hexadecyl-N-methylpiperidinium binds to protein:
- APP (PMID 8626745)

Interactions in context:
- hexadecyl-N-methylpiperidinium inhibits the reaction [APP protein binds to APP protein] (PMID 8626745)
